carbamoyl phosphate synthetase

Organism: Escherichia coli K-12

Reactions catalysed:
Hydrogen carbonate + Water + L-Glutamine + 2 Adenosine triphosphate => 2 Adenosine diphosphate + Phosphate + L-Glutamic acid + 2 Hydrogen Ion + Carbamoyl phosphate

Reactions it takes part in:
Carbamoyl phosphate synthetase small chain => carbamoyl phosphate synthetase
Carbamoyl-phosphate synthase large chain => carbamoyl phosphate synthetase

Subunits:
Carbamoyl-phosphate synthase large chain (carB, UniProt P00968), 2 copies, EC 6.3.5.5
Carbamoyl-phosphate synthase small chain (carA, UniProt P0A6F1), 2 copies, EC 6.3.5.5. Involved in glutamine catabolic process. 2 ATP + L-glutamine + HCO(3)(-) + H(2)O = 2 ADP + phosphate + L-glutamate + carbamoyl phosphate.